Reaction: NADP+ + MSR <-> Enzyme-ligand complex (SABIO-RK)

Homo sapiens: [methionine synthase] reductase (EC 1.16.1.8), MTRR (Q9UBK8). Source: Mechanism of coenzyme binding to human methionine synthase reductase revealed through the crystal structure of the FNR-like module and isothermal titration calorimetry (PMID 17892308).
  MSR + NADP+ => Enzyme-ligand complex